Zfp251 (MGI:MGI:1918841)
GO-CAM causal activity model. Organism: Mus musculus.

Annotated activities:
- Zfp251 acts causally upstream of or within hematopoietic stem cell homeostasis [mutant phenotype: PMID 26880577]